Organism: Bacillus clausii KSM-K16
Source: RegPrecise 3
Regulator type: Transcription factor
Regulation mode: activator
Size: 1 genes in 1 operons
Method: comparative genomics reconstruction; positions are relative to the first gene's start codon

Regulated operons:
Operon ldh
  Sites: TGTGAAATAATGCACA at -66 (score 5.4); TGTGAATAATTTCACA at -43 (score 5.4)
  ldh (ABC2872): L-lactate dehydrogenase (EC 1.1.1.27)

Regulon: Fnr regulon
Biological process: Anaerobic metabolism
Effector: Oxygen
Regulator family: CRP
Regulog: Fnr - Bacillales
